Caption: Solid lines and borders indicate established steps and known neuroanatomical locations, respectively. Dashed lines and borders indicate suggested or inferred steps and neuroanatomical locations. Signal reception in mammals and birds: (A) In mammals, the photoperiod signal is received by the retina and neuronally communicated via the suprachiasmatic nuclei (SCN) and superior cervical ganglion (SCG) to the pineal gland []. Melatonin (mel) produced by the pineal encodes the signal []. (B) In birds, the signal is received by extraretinal photoreceptors, most likely hypothalamic opsins [, ]. Communication of the signal is neuronal and does not involve melatonin []. The neuroendocrine response in mammals and birds: In both (A) mammals and (B) birds, the earliest hormonal response to a stimulatory photoperiod occurs in the pars tuberalis, where production of thyroid stimulating hormone beta (TSHβ) and chorionic gonadotropin alpha (CGα) increase [, , ]. TSHβ and CGα heterodimerize to form thyroid-stimulating hormone (TSH), which stimulates deiodinase 2 (dio2) production in tanycytes lining the third ventricle of the hypothalamus (III–V). Dio2 catalyzes the conversion of the thyroid hormone thyroxin (T4) to the bioactive triiodothyronine (T3) [, ]. T3 stimulates production of gonadotropin releasing hormone (GnRH) from neurons in the mediobasal hypothalamus (MBH). GnRH is transported via the pituitary portal system to the pars distalis, where it stimulates production of the gonadotropins follicle stimulating hormone (FSHβ) and luteinizing hormone (LHβ) []. These heterodimerize with CGα and are released into the bloodstream where they act upon the gonads and other peripheral targets. Signal reception and neuroendocrine response in fish: (C) In fish, photoperiodic signal reception is extraretinal [, ] and may be an hypothalamic opsin []. Melatonin does not appear to encode the signal [], as it can affect sexual maturation in some species, but its targets may be downstream of reception and initial response to photoperiod [, ]. The early responses of TSHβ and dio2 to a stimulatory photoperiod have not been studied in fish. In general, plasma T3 increases during sexual maturation in photoperiodic fishes [, , ], but its effects on GnRH in photoperiodic fishes are unknown. Photoperiodic manipulation stimulates GnRH, LH and FSH production [, , , ]. LH and FSH stimulate the gonads to produce sex hormones [].
Paper: Conservation of the photoperiodic neuroendocrine axis among vertebrates: evidence from the teleost fish, Gasterosteus aculeatus. Conor S. O’Brien, et al. Gen Comp Endocrinol. ;178(1):19-27. PMC3389224, F1
Pathway figure: Conservation of the photoperiodic neuroendocrine axis among vertebrates: evidence from the teleost fish, Gasterosteus aculeatus
